ModelSEED biochemistry: reactions without an EC number (Primary Database) (part 41 of 108)

21104 reactions.

FAD + (1S,2Z)-5-amino-1-(3-{3-[(1E)-prop-1-en-1-yl]oxiran-2-yl}oxiran-2-yl)pent-2-en-1-ol <=> FADH2 + 2-(3-{3-[(1E)-prop-1-en-1-yl]oxiran-2-yl}oxiran-2-yl)-5,6-dihydro-1H-pyridin-2-ol
  unnamed reaction, rxn47057; MetaCyc RXN-18634
O2 + Reduced flavin + omega-oxophylloquinone <=> H2O + 2 H+ + Flavin + omega-carboxyphylloquinone
  unnamed reaction, rxn47061; MetaCyc RXN-19683
Glucosylated-Glucose-Acceptors + IAA-Asp <=> IAA-Asp-N-Glc
  unnamed reaction, rxn47062; MetaCyc RXN-9074; not balanced as written (MI:H:-1/O:-1/R:-1)
dTDP-rhamnose + CPD-18669 <=> H+ + dTDP + CPD-18680
  unnamed reaction, rxn47063; MetaCyc RXN-17249
perchlorate + 2 Donor-H2 <=> 2 H2O + H+ + Chlorite + 2 Acceptor
  unnamed reaction, rxn47065; MetaCyc RXN-11498; not balanced as written (CPDFORMERROR)
alpha-N-Acetylneuraminyl-2,3-beta-D-galactosyl-1,4-N-acetyl-D- glucosaminyl-glycoprotein + GDP-beta-L-fucose <=> GDP + H+ + sLex-Antigen
  unnamed reaction, rxn47066; MetaCyc RXN-18254
ATP + Citrate + N3-dec-2-enoyl-N3-hydroxy-1,3-diaminopropane <=> PPi + AMP + H+ + N1-citryl-N3-dec-2-enoyl-N3-hydroxy-1,3-diaminopropane
  unnamed reaction, rxn47068; dG'0 -7.5 +/- 0.7 kcal/mol (eQuilibrator); MetaCyc RXN-19510
O2 + Reduced flavin + 1-16:0-2-18:2-phosphatidylcholine <=> H2O + H+ + Flavin + 1-palmitoyl-2-vernoloyl-phosphatidylcholine
  unnamed reaction, rxn47069; MetaCyc RXN-11671
H2O + Nigerose => 2 D-Glucose
  unnamed reaction, rxn47070; dG'0 -3.4 +/- 0.7 kcal/mol (eQuilibrator); MetaCyc RXN0-5395
4 O2 + Gibberellin A14 + 4 Reduced flavin <=> 6 H2O + CO2 + 3 H+ + Gibberellin A4 + 4 Flavin
  unnamed reaction, rxn47071; MetaCyc RXN-7619
ATP + L-Leucine + CPD-17922 <=> PPi + AMP + H+ + CPD-17923
  aureobasidin A synthetase, rxn47072; MetaCyc RXN-16644
beta-Glucogallin + Pentagalloyl-beta-D-glucose <=> D-Glucose + 4-O-digalloyl-1,2,3,6-tetra-O-beta-D-galloylglucose
  unnamed reaction, rxn47073; dG'0 4.4 +/- 0.6 kcal/mol (eQuilibrator); MetaCyc RXN-8721
3-S-methylthiopropionyl-CoA + ETF-Oxidized <=> methylthioacryloyl-CoA + ETF-Reduced
  unnamed reaction, rxn47075; MetaCyc RXN-12572
H2O + GlcNAc-(1->4)-MurNAc(oyl-L-Ala-gamma-D-Glu-L-Lys-(Gly)5-D-Ala-D-Ala)-diphosphoundecaprenol + CPD-19305 <=> 2 H+ + Bactoprenyl diphosphate + di-trans,poly-cis-Undecaprenyl phosphate + Rbo-P-Teichoic-aureus-peptidoglycan
  unnamed reaction, rxn47076; MetaCyc RXN-18027
pivalyl-CoA <=> Isovaleryl-CoA
  unnamed reaction, rxn47078; MetaCyc RXN-18585; Rhea 52620, 52621, 52622, 52623
2 H2O + 20(S)-ginsenoside Rg3 => 2 D-Glucose + Protopanaxadiol
  unnamed reaction, rxn47079; MetaCyc RXN-14616
H2O2 + 2 H+ + 2 e- <=> 2 H2O
  unnamed reaction, rxn47080; MetaCyc RXN-19019; not balanced as written (MI:R:-2|CI:-2)
H2O + 4-nitrophenyl-beta-D-glucopyranoside <=> D-Glucose + PNP
  unnamed reaction, rxn47082; MetaCyc RXN-14722
O2 + Reduced flavin + chaetoglobosin J <=> H2O + H+ + Flavin + chaetoglobosin A
  chaetoglobosin J monooxygenase, rxn47083; MetaCyc RXN-16184
Carnitine + strcoa <=> CoA + O-octadecanoyl-L-carnitine
  unnamed reaction, rxn47088; dG'0 -0.7 +/- 0.4 kcal/mol (eQuilibrator); MetaCyc RXN-18372; Rhea 44840, 44841, 44842, 44843
H2O2 + Menadiol => 2 H2O + Menadione
  unnamed reaction, rxn47089; MetaCyc RXN-19776
Benzoyl-CoA + 6-amino-4H-[1,2]dithiolo[4,3-b]pyrrol-5-one => CoA + benzoyl-holothin
  unnamed reaction, rxn47091; MetaCyc RXN-16661
O2 + Eriodictyol + Reduced flavin <=> H2O + H+ + Flavin + 2-hydroxyeriodictyol
  unnamed reaction, rxn47092; MetaCyc RXN-14077
GDP-beta-L-fucose + Type-2-B-antigen <=> GDP + H+ + Antigen-BLey
  unnamed reaction, rxn47094; MetaCyc RXN-18251
ATP + CoA + (25R)-3-oxo-4-cholesten-26-oate <=> PPi + AMP + (25R)-3-oxocholest-4-en-26-oyl-CoA
  unnamed reaction, rxn47095; dG'0 -2.8 +/- 0.4 kcal/mol (eQuilibrator); MetaCyc RXN-17650
O2 + H+ + NADH-P-OR-NOP + aurachin B <=> H2O + NAD-P-OR-NOP + aurachin B epoxide
  unnamed reaction, rxn47096; MetaCyc RXN-15027
O2 + Reduced flavin + 3-hydroxy-5-methoxybiphenyl <=> H2O + H+ + Flavin + noraucuparin
  3-hydroxy-5-methoxybiphenyl monooxygenase, rxn47097; MetaCyc RXN-17182
H2O + Protein-with-sequence-TSAVLQSGFRK-NH2 <=> Protein-with-sequence-SGFRK-NH2 + Protein-with-sequence-TSAVLQ
  unnamed reaction, rxn47098; MetaCyc RXN-11138; not balanced as written (CPDFORMERROR)
CMP-N-acetylneuraminate + GA2 <=> CMP + H+ + CPD-1100
  unnamed reaction, rxn47099; MetaCyc RXN-18292
3 NADP + Bacterio-chlorophyll a <=> 3 NADPH + 3 H+ + geranylgeranyl-bacteriochlorophyll a
  unnamed reaction, rxn47100; MetaCyc RXN-17426
3,5-di-C-glucosyl-2,4,4',6-tetrahydroxydibenzoylmethane <=> H2O + H+ + Vicenin-2
  unnamed reaction, rxn47101; MetaCyc RXN-18730
O2 + TCE => H+ + Trichloroacetate
  unnamed reaction, rxn47103; MetaCyc RXN-9149
H2O + O2 + N-Methyl-L-amino acid <=> H2O2 + Formaldehyde + L-Amino-Acids
  unnamed reaction, rxn47104; MetaCyc N-METHYL-L-AMINO-ACID-OXIDASE-RXN
8(S)-HPETE => H2O + (5Z,9E,11Z,14Z)-8-oxoicosa-5,9,11,14-tetraenoate
  unnamed reaction, rxn47105; MetaCyc RXN-14945; Rhea 37927, 37928, 37929, 37930
H2O + 2-Naphthoic acid => H2CO3 + Naphthalene
  unnamed reaction, rxn47107; dG'0 -3.9 +/- 0.5 kcal/mol (eQuilibrator); MetaCyc RXN-14999
4-Coumaroyl-CoA + glucosyl 3-quercetin => CoA + quercetin 3-O-(6"-O-p-coumaroyl)-glucoside
  unnamed reaction, rxn47108; dG'0 -1.4 +/- 0.6 kcal/mol (eQuilibrator); MetaCyc RXN-13985
NADPH + O2 + H+ + Fatty-Acids <=> H2O + NADP + OMEGA-HYDROXY-FATTY-ACID
  fatty acid omega-hydroxylase, rxn47109; MetaCyc RXN-4464; not balanced as written (MI:C:1/H:3)
8-O-methyl-fusarubinlactone => H+ + 8-O-methyl-13-carboxynorjavanicin
  unnamed reaction, rxn47110; MetaCyc RXN-16865
O2 + 2 H+ + 4-methylzymosterol + 2 FERROCYTOCHROME-B5 <=> H2O + 4alpha-hydroxymethyl-5alpha-cholesta-8,24-dien-3beta-ol + 2 FERRICYTOCHROME-B5
  4alpha-methyl-zymosterol 4-hydroxylase, rxn47112; MetaCyc RXN66-315
NAD + (R)-2-Hydroxyacid <=> NADH + 2 H+ + 2-Oxo-carboxylates
  unnamed reaction, rxn47113; MetaCyc RXN-14183
firefly oxyluciferin-dioxetanone => CO2 + H+ + Oxidized Photinus luciferin
  unnamed reaction, rxn47114; MetaCyc RXN-18848
O2 + 3-Hydroxybenzoyl-CoA + Donor-H2 <=> CoA + H+ + Gentisate + Acceptor
  unnamed reaction, rxn47117; MetaCyc R246-RXN; not balanced as written (CPDFORMERROR)
CoA + kaempferol 3-O-(3"-O-p-coumaroyl)-glucoside => 4-Coumaroyl-CoA + Kaempferol 3-O-glucoside
  kaempferol 3-glucoside 3"-O-coumaroyltransferase, rxn47118; dG'0 -0.2 +/- 0.6 kcal/mol (eQuilibrator); MetaCyc RXN-13949
Trinitrotoluene + Donor-H2 <=> H2O + Acceptor + 2-NO-4,6-dinitrotoluene
  2,4,6-trinitrotoluene 2-nitroreductase, rxn47119; MetaCyc RXN-9741; not balanced as written (CPDFORMERROR)
UTP + Deoxyadenosine <=> UDP + H+ + dAMP
  unnamed reaction, rxn47121; dG'0 -3.4 +/- 1.5 kcal/mol (dGPredictor); MetaCyc RXN-14099
H2O + Acceptor + (8E,10S)-10-hydroxyoctadec-8-enoate <=> Donor-H2 + (8E,10S)-10-Hydroperoxyoctadeca-8-enoate
  unnamed reaction, rxn47123; MetaCyc RXN-14924; not balanced as written (CPDFORMERROR)
O2 + H+ + 4alpha-formyl-ergosta-7,24(241)-dien-3beta-ol + 2 FERROCYTOCHROME-B5 <=> H2O + 4alpha-carboxy-ergosta-7,24(241)-dien-3beta-ol + 2 FERRICYTOCHROME-B5
  unnamed reaction, rxn47124; MetaCyc RXN-11932
H2O + 2 S-Adenosyl-L-methionine + (31R)-8,12-diethylbacteriochlorophyllide c <=> 2 L-Methionine + 2 H+ + 2 5'-Deoxyadenosine + (31R)-8,12-diethylbacteriochlorophyllide e
  unnamed reaction, rxn47125; MetaCyc RXN-18415
Beta-Allophycocyanins-PCB84 <=> L-Cysteine-Desulfurases + (2R,3E)-phycocyanobilin
  unnamed reaction, rxn47126; MetaCyc RXN-15995
H2O + URIDYLYL-PROTEIN-PII <=> UMP + Gln-B
  unnamed reaction, rxn47127; MetaCyc RXN-16381; not balanced as written (CPDFORMERROR)
NAD + 3-(3'-Methylthio)propylmalate <=> NADH + H+ + 3-carboxy-6-(methylsulfanyl)-2-oxohexanoate
  unnamed reaction, rxn47128; dG'0 6.4 +/- 0.3 kcal/mol (eQuilibrator); MetaCyc RXN-18208
O2 + Pinocembrin + Reduced flavin <=> H2O + H+ + Flavin + 2,5,7-trihydroxyflavanone
  unnamed reaction, rxn47129; MetaCyc RXN-14083
S-Adenosyl-L-methionine + 8-demethyl-8-(methylamino)riboflavin <=> S-Adenosyl-homocysteine + H+ + 8-demethyl-8-(dimethylamino)riboflavin
  unnamed reaction, rxn47131; MetaCyc RXN-18504; Rhea 53420, 53421, 53422, 53423
Persulfurated-L-cysteine-desulfurases + D-form-FeS-Cluster-Scaffold-Proteins <=> S-CD-Apo-SP-Complex
  unnamed reaction, rxn47132; MetaCyc RXN-14381; not balanced as written (CPDFORMERROR)
DMAPP + deoxyhumulone => PPi + H+ + Lupulone
  unnamed reaction, rxn47136; MetaCyc RXN-18441; Rhea 51804, 51805, 51806, 51807
H2O + 4-methyl-4-sulfanylpentan-2-one-[CysGly] conjugate <=> Glycine + 4-methyl-4-sulfanylpentan-2-one-[Cys] conjugate
  unnamed reaction, rxn47137; dG'0 -2.4 +/- 0.6 kcal/mol (eQuilibrator); MetaCyc RXN-19565
UDP-N-acetylglucosamine + omega-saturated C55 dolichol phosphate <=> UDP + N-acetyl-alpha-D-glucosaminyl-(C55 omega-saturated dolichyl phosphate)
  unnamed reaction, rxn47138; MetaCyc RXN-16569
Acetyl-CoA + (9Z)-tetradecenoyl-CoA <=> CoA + (11Z)-3-oxo-hexadecenoyl-CoA
  unnamed reaction, rxn47141; dG'0 7.4 +/- 0.4 kcal/mol (eQuilibrator); MetaCyc RXN-16561
O2 + Reduced flavin + dihydromonacolin L acid <=> H2O + H+ + Flavin + 3alpha-hydroxy-3,5-dihydromonacolin L acid
  unnamed reaction, rxn47142; MetaCyc RXN-15671
Ethanol + 2 Cytochromes-C-Oxidized <=> 2 H+ + Acetaldehyde + 2 Cytochromes-C-Reduced
  unnamed reaction, rxn47144; MetaCyc RXN-12491
O2 + H+ + NADH-P-OR-NOP + Deoxybrevianamide E <=> H2O + NAD-P-OR-NOP + 6-hydroxy-deoxybrevianamide E
  deoxybrevianamide E hydroxylase, rxn47145; MetaCyc RXN-16104
C85-cis-methoxy-mycolate-pks13 + D-mannopyranosyl-1-phosphoheptaprenol <=> H+ + RH + 6-O-cis-methoxy-mycolyl-beta-D-mannopyranosyl-1-phosphoheptaprenol
  C85-cis-mycolate O-mycolyltransferase, rxn47147; MetaCyc RXN1G-289; not balanced as written (CI:1)
H2O + S-Methyl GSH <=> L-Glutamate + S-methyl-L-cysteinylglycine
  unnamed reaction, rxn47149; dG'0 -3.5 +/- 0.7 kcal/mol (eQuilibrator); MetaCyc RXN-19608
O2 + Reduced flavin + dehydroabietadienol <=> H2O + H+ + Flavin + dehydroabietadiene-diol
  unnamed reaction, rxn47151; MetaCyc RXN-8532
2 Thioglycol => 2 GSH + 2-hydroxyethyldisulfide
  unnamed reaction, rxn47153; MetaCyc RXN0-6256; not balanced as written (MI:C:-20/H:-30/N:-6/O:-12/S:-2|CI:2)
H2O + 1-Haloalkanes <=> H+ + Halide + Primary-Alcohols
  unnamed reaction, rxn47154; MetaCyc HALOALKANE-DEHALOGENASE-RXN; not balanced as written (CI:1)
NADPH + O2 + H+ + 2-((2-(1,3-dioxan-2-yl)ethyl)thio)-5-phenyl-1,3,4-oxadiazole => H2O + NADP + 2-[2-(1,3-dioxan-2-yl)ethanesulfinyl]-5-phenyl-1,3,4-oxadiazole
  unnamed reaction, rxn47155; MetaCyc RXN-18718
5-S-cysteinyldopaquinone => H2O + H+ + 7-[(2S)-2-amino-2-carboxylatoethyl]-5-hydroxy-2H-1,4-benzothiazine-3-carboxylate
  unnamed reaction, rxn47156; MetaCyc RXN-18896
H2O + H+ + PTSH-PHOSPHORYLATED <=> Phosphate + Protein-Histidines
  unnamed reaction, rxn47157; MetaCyc RXN-17131
H2O + 9 H+ + 10 Malonyl-CoA <=> 10 CoA + 10 CO2 + 3,5,7,9,11,13,15,17,19-nonaoxoicosanoate
  unnamed reaction, rxn47158; MetaCyc RXN-11975
2-Oxoglutarate + UDP-2-acetamido-4-amino-2,4,6-trideoxy-alpha-D-galactose <=> L-Glutamate + UDP-2-acetamido-2,6-dideoxy-alpha-D-xylo-4-hexulose
  unnamed reaction, rxn47159; dG'0 -6.6 +/- 0.6 kcal/mol (eQuilibrator); MetaCyc RXN-15376
UDP-glucose + (-)-Epicatechin => UDP + H+ + (-)-epicatechin-3'-O-glucoside
  unnamed reaction, rxn47160; dG'0 -18.4 +/- 0.5 kcal/mol (eQuilibrator); MetaCyc RXN-17697
Deoxycholate + UDP-D-galactopyranose <=> UDP + beta-D-galactosyl-deoxycholate
  unnamed reaction, rxn47163; dG'0 2.6 +/- 0.6 kcal/mol (eQuilibrator); MetaCyc RXN-18315
NADPH + O2 + 2 H+ + 4-Hydroxybenzoate + HBr => 2 H2O + NADP + 3-bromo-4-hydroxybenzoate
  unnamed reaction, rxn47165; MetaCyc RXN-19061; Rhea 56352, 56353, 56354, 56355
UDP-glucose + 3-hydroxy-2-indolone-3-acetyl-aspartic acid <=> UDP + H+ + 3-(O-beta-glucosyl)-2-indolone-3-acetyl-aspartic acid
  unnamed reaction, rxn47166; dG'0 1.1 +/- 0.7 kcal/mol (eQuilibrator); MetaCyc RXN-3202
H2O + monacolin L lactone => H+ + monacolin L acid
  unnamed reaction, rxn47167; dG'0 -7.7 +/- 0.8 kcal/mol (eQuilibrator); MetaCyc RXN-15692
O2 + 2 H+ + 1-16:0-2-18:2-phosphatidylcholine + 2 FERROCYTOCHROME-B5 <=> 2 H2O + 1-16:0-2-18:3-phosphatidylcholine + 2 FERRICYTOCHROME-B5
  unnamed reaction, rxn47168; MetaCyc RXN-8361
O2 + Reduced flavin + 12,13beta-epoxy-beta-amyrin <=> H2O + H+ + Flavin + 12,13beta-epoxy-16beta-hydroxy-beta-amyrin
  12,13beta-epoxy-beta-amyrin monohydroxylase, rxn47171; MetaCyc RXN-15384
2-hydroxy-1a-methyl-7a-[(2E,6E)-farnesyl]-1a,2-dihydrooxireno[2,3-b]quinolin-7(7aH)-one <=> 4-hydroxy-2-methyl-4-[(2E,6E)-3,7,11-trimethyldodeca-2,6,10-trien-1-yl]quinolin-3(4H)-one 1-oxide
  unnamed reaction, rxn47172; MetaCyc RXN-17356; Rhea 49016, 49017, 49018, 49019
NAD-P-OR-NOP + 3-[(2S,5R)-5-hydroxy-7-oxabicyclo[4.1.0]heptan-2-yl]-2-oxopropanoate <=> H+ + NADH-P-OR-NOP + 3-[(2Z,5R)-5-hydroxy-7-oxabicyclo[4.1.0]heptan-2-ylidene]-2-oxopropanoate
  unnamed reaction, rxn47174; MetaCyc RXN-16265
D-Fructose <=> beta-D-Fructose
  unnamed reaction, rxn47175; dG'0 0.6 +/- 0.4 kcal/mol (eQuilibrator); MetaCyc RXN-14515
NADP + (3R,9Z,12Z,15Z,18Z)-3-hydroxytetracosa-9,12,15,18-tetraenoyl-CoA <=> NADPH + H+ + (9Z,12Z,15Z,18Z)-3-oxotetracosa-9,12,15,18-tetraenoyl-CoA
  unnamed reaction, rxn47176; dG'0 6.3 +/- 0.3 kcal/mol (eQuilibrator); MetaCyc RXN-17109; Rhea 39339, 39340, 39341, 39342
ADP + H+ => ATP + Pyruvate
  unnamed reaction, rxn47178; dG'0 -293.0 +/- 1.5 kcal/mol (dGPredictor); MetaCyc PEPDEPHOS-RXN; not balanced as written (MI:C:-3/H:-2/O:-6/P:-1|CI:3)
H2O + ssRNAs <=> 2 rRNA-fragments
  unnamed reaction, rxn47180; MetaCyc RXN0-6527; not balanced as written (CPDFORMERROR)
H+ + Nitrite + e- <=> H2O + NO
  unnamed reaction, rxn47181; MetaCyc RXN-13576; not balanced as written (MI:R:-1|CI:-1)
H2O + 1-16:0-2-18:2-phosphatidylcholine => H+ + Palmitate + 1-Linoleoylglycerophosphocholine
  unnamed reaction, rxn47182; MetaCyc RXN-12430
3 O2 + alpha-Amyrin + 3 Reduced flavin <=> 4 H2O + 4 H+ + Ursolic acid + 3 Flavin
  unnamed reaction, rxn47183; MetaCyc RXN-13508
Ribose <=> D-Ribopyranose
  unnamed reaction, rxn47187; dG'0 0.0 +/- 0.0 kcal/mol (eQuilibrator); MetaCyc RXN-14883
3-OH-Meromycolyl-ACP-24-to-45 <=> H2O + Trans-Delta2-meromycolyl-ACP-24-to-45
  unnamed reaction, rxn47188; MetaCyc RXN-18472; not balanced as written (CI:2)
S-Substituted-L-Cysteines <=> Dehydroalanine + Thiols
  unnamed reaction, rxn47189; MetaCyc RXN-15582
salicylate-adenylate + PchE <=> AMP + H+
  unnamed reaction, rxn47190; MetaCyc RXN-19466; not balanced as written (MI:C:-21/H:-30/N:-3/O:-10/P:-1/R:-2/S:-1)
O2 + 5-(dihydroxymethyl)furan-2-carbaldehyde => H2O2 + H+ + 5-formyl-2-furoate
  unnamed reaction, rxn47191; MetaCyc RXN-13091; Rhea 43512, 43513, 43514, 43515
O2 + Campestanol + Reduced flavin <=> H2O + H+ + Flavin + 6-Deoxocathasterone
  unnamed reaction, rxn47192; MetaCyc RXN-773
H2O + Gluconapin <=> D-Glucose + H+ + 3-butenyl-thiohydroximate-O-sulfate
  unnamed reaction, rxn47193; MetaCyc RXN-11182
6-Deoxoteasterone + Acceptor <=> 3-Dehydro-6-deoxoteasterone + Donor-H2
  unnamed reaction, rxn47194; MetaCyc RXN-775; not balanced as written (CPDFORMERROR)
3-dodecyl-4-tridecyloxetan-2-one => CO2 + (13Z)-heptacos-13-ene
  unnamed reaction, rxn47196; MetaCyc RXN-18554
2 NADPH + 2 H+ + (9Z)-tetradecenoyl-CoA <=> 2 NADP + CoA + (9Z)-tetradecenol
  unnamed reaction, rxn47197; dG'0 -5.3 +/- 0.6 kcal/mol (eQuilibrator); MetaCyc RXN-16553
GSH + dehydro(indole-3-yl)acetonitrile => 2-amino-4-({1-[(carboxymethyl)carbamoyl]-2-{[cyano(1H-indol-3-yl)methyl]sulfanyl}ethyl}carbamoyl)butanoic acid
  unnamed reaction, rxn47198; MetaCyc RXN-11663
ATP + 4-methoxy-2,2'-bipyrrole-5-carbaldehyde + 2-methyl-3-pentyl-1H-pyrrole => ADP + Phosphate + H+ + prodigiosin
  unnamed reaction, rxn47199; MetaCyc RXN-15787
H2O <=> CPD0-2351
  unnamed reaction, rxn47200; MetaCyc RXN0-6478; not balanced as written (CPDFORMERROR)
S-Adenosyl-L-methionine + indol-3-ylmethylcarbamodithiolate <=> S-Adenosyl-homocysteine + H+ + brassinin
  unnamed reaction, rxn47201; MetaCyc RXN-19579
ACP + (L-arginyl)adenylate <=> AMP + H+ + L-arginyl-arginyl-carrier-proteins
  unnamed reaction, rxn47203; MetaCyc RXN-19499; not balanced as written (MI:C:3/H:4/N:1/O:1/R:1|CI:2)
Isovitexin + UDP-L-ARABINOSE => UDP + 3 H+ + isovitexin 2''-O-arabinoside
  isovitexin 2''-O-arabinosyltransferase, rxn47204; MetaCyc RXN-16838
ATP + 3-hydroxy-4-methyl-L-proline + CPD-17746 <=> ADP + Phosphate + H+ + CPD-17750
  unnamed reaction, rxn47205; MetaCyc RXN-16505
O2 + 4-cis-undecenoyl-CoA => H2O2 + 2-trans, 4-cis-undecadienoyl-CoA
  unnamed reaction, rxn47206; MetaCyc RXN-14775
O2 + Reduced flavin + (E)-2-methylbutanal oxime <=> 2 H2O + H+ + Flavin + 2-Hydroxy-2-methylbutyronitriles
  unnamed reaction, rxn47207; MetaCyc RXN-14132
2 ATP + L-Valine + L-Threonine + 4-HMA-AcmD-Proteins <=> 2 ADP + 2 Phosphate + 2 H+ + 4-MHA-THR-VAL-AcmD-Proteins
  unnamed reaction, rxn47209; MetaCyc RXN-17076
CTP + H+ + 2-amino-4-phosphonobutanoate <=> CO2 + PPi + CMP-5'-3-(aminopropyl)phosphonate
  unnamed reaction, rxn47210; MetaCyc RXN-15078
O2 + Nicotine + Reduced flavin <=> H2O + H+ + Flavin + 2'-hydroxynicotine
  unnamed reaction, rxn47212; MetaCyc RXN66-146
D-glycero-D-altro-octulose 8-phosphate <=> aldehydo-octose 8-phosphate
  unnamed reaction, rxn47213; dG'0 0.5 +/- 0.1 kcal/mol (eQuilibrator); MetaCyc RXN-15791
NADH + O2 + Butanal => H2O + NAD + Butyrate
  unnamed reaction, rxn47214; MetaCyc RXN-17643
NADH + H+ + Cortisol <=> NAD + 20alpha-dihydrocortisol
  unnamed reaction, rxn47215; dG'0 -6.4 +/- 0.3 kcal/mol (eQuilibrator); MetaCyc RXN-15357
2 ATP + S-Adenosyl-L-methionine + L-Phenylalanine + Anthranilate => 2 PPi + 2 AMP + S-Adenosyl-homocysteine + 2 H+ + (3S)-3-benzyl-4-methyl-3,4-dihydro-1H-1,4-benzodiazepine-2,5-dione
  unnamed reaction, rxn47216; MetaCyc RXN-13989
O2 + 2 H+ + 2 Reduced-ferredoxins + 18-hydroxy candicinolide <=> 2 H2O + 2 Oxidized-ferredoxins + 18-oxo candicinolide
  unnamed reaction, rxn47217; MetaCyc RXN-15973
H2O + 4-deoxy-2-O-sulfo-beta-L-erythro-hex-4-enopyranuronosyl-(1,4)-D-N-sulfoglucosamine 6-O-sulfate => Sulfate + H+ + 4-deoxy-beta-L-erythro-hex-4-enopyranuronosyl-(1,4)-D-N-sulfoglucosamine 6-O-sulfate
  unnamed reaction, rxn47218; MetaCyc RXN-16483
RNA-Containing-Adenosine <=> 5Prime-OH-Terminated-RNAs + RNA-3-Adenosine-23-Cyclophosphate
  unnamed reaction, rxn47219; MetaCyc RXN-19930
O2 + (S)-6-Hydroxynicotine <=> H2O2 + H+ + 6-hydroxy-N-methylmyosmine
  unnamed reaction, rxn47220; MetaCyc RXN-16526; Rhea 46976, 46977, 46978, 46979
S-Adenosyl-L-methionine + tRNAPhe-Containing-wyosine-37 <=> S-Adenosyl-homocysteine + H+ + tRNAPhe-Containing-methylwyosine-37
  unnamed reaction, rxn47221; MetaCyc RXN-14530
O2 + 2-Oxoglutarate + Gardenin B => CO2 + Succinate + Formaldehyde + H+ + Nevadensin
  unnamed reaction, rxn47223; MetaCyc RXN-14655
H2S + 7-oxoheptanoic acid + Donor-H2 <=> H2O + 7-mercaptoheptanoic acid + Acceptor
  unnamed reaction, rxn47224; MetaCyc R225-RXN; not balanced as written (CPDFORMERROR)
NADP + [(3S)-4-octanoyl-5-oxooxolan-3-yl]methyl phosphate => NADPH + H+ + (4-octanoyl-5-oxo-2H-furan-3-yl)methyl phosphate
  unnamed reaction, rxn47225; MetaCyc RXN1UA-50
DsrC-L-cysteine-S-sulfate <=> H+ + Sulfite + DsrC-disulfide-form
  unnamed reaction, rxn47227; MetaCyc RXN-16446
2 NADP + Quinine + Quinidine <=> 2 NADPH + 4 H+ + 2 Quinidinone
  cinchoninone NADPH oxidoreductase, rxn47230; MetaCyc RXN-9212
Lauroyl-CoA + ETF-Oxidized <=> (2E)-Dodecenoyl-CoA + ETF-Reduced
  lauroyl-CoA dehydrogenase, rxn47231; MetaCyc RXN-14262
H2O + mRNAs-with-5-diphosphate <=> Phosphate + H+ + mRNAs-with-5-monophosphate
  unnamed reaction, rxn47232; MetaCyc RXN0-7283
(31R)-8-ethyl-12-methylbacteriochlorophyllide d <=> H2O + 3V[E,M]-bacteriochlorophyllide d
  unnamed reaction, rxn47233; MetaCyc RXN-17436
Glucuronate <=> FRUCTURONATE
  unnamed reaction, rxn47234; dG'0 1.4 +/- 0.4 kcal/mol (eQuilibrator); MetaCyc GLUCUROISOM-RXN
3 O2 + 20-Hydroxyecdysone + 3 Reduced flavin <=> 4 H2O + 4 H+ + 3 Flavin + 20-hydroxyecdysonate
  ecdysone 26-hydroxylase, rxn47236; MetaCyc RXN-14736
1-4-alpha-D-Glucan <=> GlgE-Glycogen
  unnamed reaction, rxn47237; MetaCyc RXN-18777; not balanced as written (MI:C:162/H:270/O:134)
H2O + Hyaluronan <=> 2 Hyaluronate
  unnamed reaction, rxn47239; MetaCyc 3.2.1.35-RXN; not balanced as written (MI:H:2/R:-2)
H2O + (2E)-2-methyl-4,6-dioxohept-2-enedioate => Pyruvate + H+ + Citraconate
  unnamed reaction, rxn47240; MetaCyc RXN-16946
UDP-glucose + cyanidin 3-O-[2"-O-xylosyl) 6"-O-(p-coumaroyl) glucoside => UDP + arabidopsis anthocyanin A3
  unnamed reaction, rxn47241; MetaCyc RXN-15330
Acceptor + C85-cis-methoxy-mycolate-pks13 <=> Donor-H2
  3-oxo-C85-cis-methoxy-mycolate reductase, rxn47242; MetaCyc RXN1G-1527; not balanced as written (CPDFORMERROR)
O2 + indol + Reduced flavin <=> H2O + H+ + Indoxyl + Flavin
  unnamed reaction, rxn47243; MetaCyc RXN-17628
GTP + Amikacin <=> GDP + H+ + amikacin 2''-phosphate
  unnamed reaction, rxn47245; dG'0 3.7 +/- 0.6 kcal/mol (eQuilibrator); MetaCyc RXN-16735
O2 + (1R,6R)-1,2,5,5a,6,7-hexahydrophenazine-1,6-dicarboxylate => H2O2 + (1R,10aS)-1,4,10,10a-tetrahydrophenazine-1,6-dicarboxylate
  unnamed reaction, rxn47246; MetaCyc RXN-12021; Rhea 49888, 49889, 49890, 49891
ATP + Glycine + ACP <=> PPi + AMP + glycyl-SfmB
  unnamed reaction, rxn47247; MetaCyc RXN-16726; not balanced as written (MI:C:3/H:4/N:1/O:1/R:1|CI:2)
H2O + 7,8-dihydropterin => NH3 + 7,8-dihydrolumazine
  dihydropterin deaminase, rxn47248; MetaCyc RXN-15261
H2O + 4-Guanidinobutanal + Acceptor <=> H+ + 4-Guanidinobutanoate + Donor-H2
  4-guanidinobutyraldehyde dehydrogenase, rxn47250; MetaCyc RXN-15646; not balanced as written (CPDFORMERROR)
H2O + (1,6)-beta-galactobiose <=> 2 Galactose
  unnamed reaction, rxn47251; dG'0 -1.8 +/- 0.5 kcal/mol (openTECR); MetaCyc RXN-19768
H2O + D-ribofuranose 2,5-bisphosphate => Phosphate + ribose-5-phosphate
  unnamed reaction, rxn47252; dG'0 -3.8 +/- 0.6 kcal/mol (eQuilibrator); MetaCyc RXN-14996; Rhea 41616, 41617, 41618, 41619
ATP + 4,8,12,16,20-pentamethylheptacosan-1-ol <=> ADP + H+ + C32-phosphomycoketide
  unnamed reaction, rxn47254; dG'0 -2.7 +/- 0.4 kcal/mol (eQuilibrator); MetaCyc RXN-17205
H2O + Linear-Malto-Oligosaccharides <=> Maltose
  unnamed reaction, rxn47255; MetaCyc RXN-15909; not balanced as written (MI:C:-12/H:-21/O:-11/R:-1)
H2O + 1-saturated archaetidyl-1D-myo-inositol 3-phosphate => Phosphate + 2,3-O-diphytanyl-sn-glycero-1-phospho-myo-inositol
  unnamed reaction, rxn47256; dG'0 -4.4 +/- 0.4 kcal/mol (eQuilibrator); MetaCyc RXN-14404
O2 + 2 H+ + (8Z,11Z,14Z,17Z)-Icosatetraenoyl-CoA + 2 FERROCYTOCHROME-B5 <=> 2 H2O + eicosapentaenoyl CoA + 2 FERRICYTOCHROME-B5
  eicosatetraenoyl-CoA delta5 desaturase, rxn47257; MetaCyc RXN-13429
O2 + Arachidonate + Reduced flavin <=> H2O + H+ + 5,6-EET + Flavin
  unnamed reaction, rxn47258; MetaCyc RXN-19055
Farnesyldiphosphate + 2-methyl-4-hydroxyquinoline => PPi + Aurachin D
  unnamed reaction, rxn47259; MetaCyc RXN-15022
(3R,8Z,11Z,14Z,17Z)-3-hydroxyicosa-8,11,14,17-tetraenoyl-CoA <=> H2O + (2E,8Z,11Z,14Z,17Z)-icosa-2,8,11,14,17-pentaenoyl-CoA
  unnamed reaction, rxn47260; dG'0 0.6 +/- 0.4 kcal/mol (eQuilibrator); MetaCyc RXN-16021; Rhea 39451, 39452, 39453, 39454
D-Cysteine => H+ + H2S + Dehydroalanine
  unnamed reaction, rxn47261; MetaCyc RXN-19381
O2 + deoxyhumulone + Donor-H2 <=> H2O + Humulone + Acceptor
  unnamed reaction, rxn47263; MetaCyc RXN-7807; not balanced as written (CPDFORMERROR)
H2O + (13E)-8alpha-hydroxylabda-13-en-15-yl diphosphate + Donor-H2 <=> PPi + Acceptor + labd-13-en-8alpha-,15 diol
  unnamed reaction, rxn47264; MetaCyc RXN-11773; not balanced as written (CPDFORMERROR)
H2O + 2-phenylethyl beta-D-glucopyranoside <=> D-Glucose + 2-phenylethanol
  unnamed reaction, rxn47265; dG'0 -1.7 +/- 0.4 kcal/mol (eQuilibrator); MetaCyc RXN-13541
H2O + O2 + 2-Oxopropanal => Pyruvate + H2O2 + H+
  unnamed reaction, rxn47270; dG'0 -41.5 +/- 0.9 kcal/mol (Group contribution); MetaCyc RXN-17510; Rhea 49636, 49637, 49638, 49639
(3R)-hydroxy, 6-trans-tridecenoyl-CoA <=> H2O + 2-trans-6-trans-tridecadienoyl-CoA
  enoyl-CoA hydratase, rxn47271; dG'0 0.6 +/- 0.4 kcal/mol (eQuilibrator); MetaCyc RXN-14786
NADPH + O2 + H+ + 20-dihydrorosamicin => 2 H2O + NADP + rosamicin
  unnamed reaction, rxn47272; MetaCyc RXN-16755
H2O + O2 + 4-Imidazolone-5-propanoate + Donor-H2 <=> NH3 + Formate + 4-Oxoglutaramate + Acceptor
  unnamed reaction, rxn47273; MetaCyc RXN-7593; not balanced as written (CPDFORMERROR)
2-oxo-3-(phosphooxy)propyl 8-methyl-3-oxodecanoate => H2O + [4-(6-methyloctanoyl)-5-oxo-2H-furan-3-yl]methyl phosphate
  unnamed reaction, rxn47274; MetaCyc RXN1UA-67
NADPH + O2 + L-Methionine + L-Leucine + proto-zwittermicin A-L-alaninyl-[PKS] <=> 2 H2O + NADP + Polyketide-ACP-Proteins + proto-zwittermicin A + pyruvoyl-L-leucyl-L-methionine
  unnamed reaction, rxn47275; MetaCyc RXN-16941
Formaldehyde + Methanamine + NO => H2O + Dimethylnitrosamine
  unnamed reaction, rxn47276; MetaCyc RXN-17574; not balanced as written (CI:1)
O2 + (+)-Maackiain + Reduced flavin <=> H2O + H+ + Flavin + (+)-6a-Hydroxymaackiain
  maackiain 6a-hydroxylase, rxn47277; MetaCyc RXN-4561
2 NADPH + L-Methionine + L-Tryptophan + 3 H+ + L-Valine <=> 2 H2O + 2 NADP + Homocysteine + N-methyl-L-valyl-L-tryptophanol
  unnamed reaction, rxn47279; MetaCyc RXN-17004
Diacylglycerol-Prolipoproteins + Phosphoglycerides <=> H+ + 1-Lyso-phospholipids + a-mature-triacylated-lipoprotein
  unnamed reaction, rxn47280; MetaCyc RXN-17363
O2 + Donor-H2 + 4,4'-diaponeurosporen-1-ol <=> H2O + Acceptor + 4,4'-diaponeurosporen-1,1-diol
  unnamed reaction, rxn47283; MetaCyc RXN-19153; not balanced as written (CPDFORMERROR)
Myosin light chain + glucosamine-1,6-diphosphate <=> D-Glucosamine1-phosphate
  unnamed reaction, rxn47284; MetaCyc RXN0-7139; not balanced as written (MI:C:-1/N:-1/O:-5/P:-1/R:-1|CI:4)
UDP-glucose + 6-methoxypodophyllotoxin <=> UDP + H+ + 6-methoxypodophyllotoxin 7-glucoside
  6-methoxypodophyllotoxin glucosyltransferase, rxn47285; dG'0 -1.4 +/- 0.6 kcal/mol (eQuilibrator); MetaCyc RXN-15492
NAD + (2R,3R)-3-methylornithinyl-N6-lysine <=> NADH + NH3 + 2 H+ + Pyrrolysine
  (3R)-3-methyl-D-glutamyl-semialdehyde-Nepsilon-L-lysine synthase, rxn47287; MetaCyc RXN-13084
UDP-N-acetylglucosamine + beta-D-Galactosyl-1,4-N-acetyl-D-glucosaminyl-glycoprotein <=> UDP + H+ + N-ACETYL-BETA-D-GLUCOSAMINYL-13-ETCETERA
  unnamed reaction, rxn47288; MetaCyc 2.4.1.149-RXN
Acceptor + (+)-conhydrine <=> Donor-H2 + conhydrinone
  conhydrinone reductase, rxn47289; MetaCyc RXN-13526; not balanced as written (CPDFORMERROR)
2 H2O + ginsenoside R1 => D-Glucose + Xylose + Ginsenoside F1
  unnamed reaction, rxn47290; MetaCyc RXN-14627
H2O + ssRNAs <=> 2 Ribonucleoside-Monophosphates
  unnamed reaction, rxn47291; MetaCyc 3.1.26.1-RXN; not balanced as written (MI:C:-5/H:-7/O:-9/P:-2/R:-3)
Protein-L-Asparagine + 6-(L-threonyl)-2-acetamido-2-deoxy-beta-uronatemannosyl-(1->4)-2,3-diacetamido-2,3-dideoxy-beta-D-uronateglucosyl-(1->3)-N-acetyl-alpha-D-glucosaminyl-(C55 omega-saturated dolichyl phosphate) <=> H+ + omega-saturated C55 dolichol phosphate + N-Glycoprotein-M-voltae
  unnamed reaction, rxn47292; MetaCyc RXN-16573
Donor-H2 + noroxopluviine <=> Acceptor + (1S,15R,16S)-4-methoxy-9-azatetracyclo[7.6.1.02,7.012,16]hexadeca-2,4,6,12-tetraene-5,15-diol
  unnamed reaction, rxn47293; MetaCyc RXN-18135; not balanced as written (CPDFORMERROR)
1,2-Diacyl-sn-glycerol + UDP-D-galactopyranose <=> UDP + H+ + D-Galactosyl-12-diacyl-glycerols
  unnamed reaction, rxn47295; MetaCyc 2.4.1.46-RXN
Succinyl-CoA + Propionyl-CoA <=> CoA + 5-carboxy-2-methyl-3-oxopentanoyl-CoA
  unnamed reaction, rxn47297; MetaCyc RXN-19805
4-Coumaroyl-CoA + Anthocyanidin-3-O-beta-D-glucosides <=> CoA + Anthocyanidin-cinnamoyl-glucosides
  unnamed reaction, rxn47301; MetaCyc RXN-13959
S-Adenosyl-L-methionine + 6-hydroxy-7,10-diketo-3-O-methyl-pre-bikaverin <=> S-Adenosyl-homocysteine + Bikaverin
  unnamed reaction, rxn47302; MetaCyc RXN-16888
Neurosporene + ETR-Quinones <=> Lycopene + ETR-Quinols
  unnamed reaction, rxn47303; MetaCyc RXN-19141
O2 + Reduced flavin + N-homo-methionine <=> H2O + 2 H+ + Flavin + N-hydroxy-n-homo-methionine
  unnamed reaction, rxn47304; MetaCyc RXN-18172
NADP + D-2-Hydroxyisocaproate <=> NADPH + H+ + 4MOP
  unnamed reaction, rxn47306; dG'0 6.1 +/- 0.7 kcal/mol (eQuilibrator); MetaCyc RXN-17525; Rhea 12873, 12874, 12875, 12876
O2 + 3 H+ + 4 Reduced-ferredoxins + 2 3,5-dibromobenzene-1,2-diol <=> 2 H2O + HBr + 4 Oxidized-ferredoxins + 3-bromo-5-(2,4-dibromo-6-hydroxyphenoxy)benzene-1,2-diol
  unnamed reaction, rxn47307; MetaCyc RXN-19115
NAD + Cis-Delta7-tetradecenoyl-ACPs <=> NADH + Trans-D2-cis-D7-tetradecenoyl-ACPs
  unnamed reaction, rxn47308; MetaCyc RXN-10657; not balanced as written (CI:-1)
2 NADH + O2 + H+ + Carbon disulfide => H2O + 2 NAD + H2S + Carbonyl sulfide
  unnamed reaction, rxn47309; MetaCyc RXN-8272
O2 + (S)-beta-hydroxy-L-tryptophan => (R)-N-formyl-beta-hydroxy-L-kynurenine
  unnamed reaction, rxn47311; MetaCyc RXN-17149
beta-C-phycoerythrins-PEB84 <=> L-Cysteine-Desulfurases + (2R,3E)-phycoerythrobilin
  unnamed reaction, rxn47313; MetaCyc RXN-15998
H2O + Isopenicillin N <=> H+ + L-2-Aminoadipate + 6-Aminopenicillanate
  unnamed reaction, rxn47314; dG'0 -1.5 +/- 0.7 kcal/mol (eQuilibrator); MetaCyc RXN-17061
H2O + 2'-deoxycytidine 3'-monophosphate => Phosphate + Deoxycytidine
  unnamed reaction, rxn47315; dG'0 -5.2 +/- 0.4 kcal/mol (eQuilibrator); MetaCyc RXN-14522
(2Z,4Z)-2-amino-5-carboxymuconate-6-semialdehyde => H2O + H+ + 2,5-pyridinedicarboxylate
  2,5-pyridinedicarboxylate synthase, rxn47316; MetaCyc RXN-13143
a nascent peptidoglycan (meso-DAP containing) <=> a mature peptidoglycan strand with 1,6-anhydro-MurNAc terminus + a nascent peptidoglycan (meso-DAP containing) with GlcNAc terminus
  unnamed reaction, rxn47317; MetaCyc RXN-17393
H2O + Dipeptides-With-C-Terminal-Lys <=> L-Lysine + Amino-Acids-20
  unnamed reaction, rxn47319; MetaCyc RXN-19942
H2O + NAD + 2-trans-Hexadecenal => NADH + 2 H+ + (E)-hexadec-2-enoic acid
  unnamed reaction, rxn47320; dG'0 -8.6 +/- 0.4 kcal/mol (eQuilibrator); MetaCyc RXN-16656; Rhea 36135, 36136, 36137, 36138
O2 + (6Z,9Z,12Z,15Z,18Z,21Z)-Tetracosahexaenoyl-CoA => H2O2 + (2E,6Z,9Z,12Z,15Z,18Z,21Z)-Tetracosahepta-2,6,9,12,15,18,21-enoyl- CoA
  unnamed reaction, rxn47321; MetaCyc RXN-16134; Rhea 39119, 39120, 39121, 39122
O2 + 2 H+ + 14-Demethyllanosterol + 2 FERROCYTOCHROME-B5 <=> H2O + 4alpha-hydroxymethyl-4beta-methyl-5alpha-cholesta-8,24-dien-3beta-ol + 2 FERRICYTOCHROME-B5
  4,4-dimethylzymosterol 4-hydroxylase, rxn47322; MetaCyc RXN66-310
Acetyl-CoA + 9 H+ + 9 Malonyl-CoA + Polyketide-ACP-Proteins <=> 10 CoA + 9 CO2 + 3,5,7,9,11,13,15,17,19-nonaoxoicosanoyl-[PKS-acp]
  unnamed reaction, rxn47323; MetaCyc RXN-13383
H+ + dADP => Pyruvate + dATP
  unnamed reaction, rxn47326; dG'0 -293.0 +/- 1.5 kcal/mol (dGPredictor); MetaCyc RXN-14192; not balanced as written (MI:C:-3/H:-2/O:-6/P:-1|CI:3)
UDP-L-rhamnose + Eupatolitin <=> UDP + H+ + 2-(3,4-dihydroxyphenyl)-5-hydroxy-6,7-dimethoxy-4-oxo-4H-chromen-3-yl 6-deoxy-beta-D-gulopyranoside
  eupatolitin 3-O-rhamnosyltransferase, rxn47327; dG'0 -18.7 +/- 0.4 kcal/mol (eQuilibrator); MetaCyc RXN-13905
Acetyl-CoA + L-methionyl-L-alanyl-Protein <=> CoA + H+
  unnamed reaction, rxn47329; MetaCyc RXN-17869; not balanced as written (MI:C:-10/H:-17/N:-2/O:-3/R:-1/S:-1)
S-Adenosyl-L-methionine + L-leucyl-demethyl-blasticidin S <=> S-Adenosyl-homocysteine + H+ + L-leucyl-blasticidin S
  unnamed reaction, rxn47331; MetaCyc RXN-15936
ETF-Oxidized + 7-carboxy-4-methyl-5-oxoheptanoyl-CoA <=> ETF-Reduced + (2E)-7-carboxy-4-methyl-5-oxohept-2-enoyl-CoA
  unnamed reaction, rxn47332; MetaCyc RXN-19801
Acetyl-CoA + (7Z)-tetradec-7-enoyl-CoA <=> CoA + 3-oxo-(9Z)-hexadecenoyl-CoA
  unnamed reaction, rxn47333; dG'0 7.4 +/- 0.4 kcal/mol (eQuilibrator); MetaCyc RXN-17791
UDP-glucose + Eupatolitin <=> UDP + H+ + eupatolitin 3-O-glucoside
  unnamed reaction, rxn47335; dG'0 -18.1 +/- 0.5 kcal/mol (eQuilibrator); MetaCyc RXN-13904
UDP-N-acetylglucosamine + di-trans,poly-cis-Undecaprenyl phosphate <=> UDP + C55-P-GlcNAc
  unnamed reaction, rxn47336; MetaCyc RXN-18036
7-hydroxy-2-indolinone-3-acetic acid + Glucosylated-Glucose-Acceptors <=> 7-(o-beta-glucopyranosyl)-2-oxindole-3-acetic acid
  unnamed reaction, rxn47337; MetaCyc RXN-3183; not balanced as written (MI:H:-1/O:-1/R:-1)
2-(4'-Methylthio)butylmalate <=> H2O + 2-[(2'-methylsulfanyl)butyl]maleate
  unnamed reaction, rxn47340; dG'0 1.6 +/- 0.5 kcal/mol (eQuilibrator); MetaCyc RXN-18186
Epigallocatechin 3-gallate <=> (-)-gallocatechin gallate
  unnamed reaction, rxn47341; dG'0 0.0 +/- 0.0 kcal/mol (eQuilibrator); MetaCyc RXN-15319
O2 + 2 3,5-dihydroxy-1,4-naphthoquinol <=> 2 H2O + 2 H+ + 2 3,5-Dihydroxy-1,4-naphthoquinone
  unnamed reaction, rxn47342; MetaCyc RXN-18103; Rhea 50752, 50753, 50754, 50755
2 DMAPP + terpendole I => 2 PPi + 20,21-diprenylterpendole I
  terpendole I dimethylallyltransferase, rxn47343; MetaCyc RXN-15959
H2O + AI-1 (Vibrio harveyi) <=> (R)-3-Hydroxybutanoate + L-Homoserine lactone
  Acyl-homoserine-lactone acylase, rxn47344; dG'0 -4.4 +/- 0.8 kcal/mol (eQuilibrator); MetaCyc RXN-10041
H2O + N-(3-hydroxybutan-2-yl)acetamide <=> Acetate + 3-amino-2-butanol
  unnamed reaction, rxn47345; dG'0 -1.9 +/- 0.5 kcal/mol (eQuilibrator); MetaCyc RXN-15018
H2O + Creatinine + Donor-H2 <=> Acetate + Methylguanidine + Acceptor
  unnamed reaction, rxn47347; MetaCyc RXN-7261; not balanced as written (CPDFORMERROR)
NADH + 2 H+ + 3-methyl-delta1-pyrroline-5-carboxylic acid => NAD + 4-methyl-proline
  unnamed reaction, rxn47350; MetaCyc RXN-16491
H2O + CPD-15978 => D-Glucose + D-glucose-6-phosphate
  unnamed reaction, rxn47351; dG'0 -3.3 +/- 1.6 kcal/mol (dGPredictor); MetaCyc 6-PHOSPHO-BETA-GLUCOSIDASE-RXN; Rhea 10772, 10773, 10774, 10775